RHEA:31863: friedelin synthase

Enzyme classification: EC 5.4.99.50, friedelin synthase
Equation: (S)-2,3-epoxysqualene = friedelin
Left side:
- (S)-2,3-epoxysqualene: CHEBI:15441; formula C30H50O, charge 0; SMILES CC(C)=CCC/C(C)=C/CC/C(C)=C/CC/C=C(\C)CC/C=C(\C)CC[C@@H]1OC1(C)C
Right side:
- friedelin: CHEBI:5171; formula C30H50O, charge 0; SMILES C[C@H]1C(=O)CC[C@@H]2[C@]1(C)CC[C@H]1[C@@]2(C)CC[C@@]2(C)[C@@H]3CC(C)(C)CC[C@]3(C)CC[C@]12C
Reaction SMILES (left to right): CC(C)=CCC/C(C)=C/CC/C(C)=C/CC/C=C(\C)CC/C=C(\C)CC[C@@H]1OC1(C)C>>[H][C@]12CC[C@]3(C)[C@@H](C)C(=O)CC[C@@]3([H])[C@]1(C)CC[C@@]1(C)[C@]3([H])CC(C)(C)CC[C@]3(C)CC[C@]21C
Status: approved, chemically balanced.
Cross-references: KEGG R09910; MetaCyc RXN-12101

Enzymes curated in Swiss-Prot (1 proteins, 1 organisms):
- Kalanchoe daigremontiana (Devil's backbone) (Bryophyllum daigremontianum): Friedelin synthase (E2IUA8; experimental; PMID:20610397)

Literature: PMID:20610397
